Pathway: glycolysis
Organism: Metamycoplasma hominis (strain ATCC 23114 / DSM 25592 / NBRC 14850 / NCTC 10111 / PG21) (Mycoplasma hominis)

Class: Carbohydrate degradation

Sub-pathway: pyruvate from D-glyceraldehyde 3-phosphate
Step 3 of 5: 2,3-bisphosphoglycerate-independent phosphoglycerate mutase, gene gpmI (MHO_3810), UniProt Q6Y8Q8, EC 5.4.2.12
  (2R)-2-phosphoglycerate = (2R)-3-phosphoglycerate [RHEA:15901]
  Cofactors: Mn(2+)
  Evidence for the pathway: by sequence model
